A drug

[Properties]
* Formula: CH2O
* Exact mass: 30.0106
* Mol weight: 30.03

[Efficacy]
* Disinfectant

The drug described above: Formaldehyde (USP)
KEGG drug D00017
Also called: Formalin (JP19)

[Classification]
* Therapeutic category of drugs in Japan > 2  Agents affecting individual organs > 26  Epidermides > 261  Antimicrobial agents > 2619  Others
* Therapeutic category of drugs in Japan > 2  Agents affecting individual organs > 27  Dental preparations > 273  Analgesics and sedatives > 2730  Analgesics and sedatives
* Therapeutic category of drugs in Japan > 7  Agents not mainly for therapeutic purpose > 73  Public health agents > 732  Germicides and disinfectants > 7321  Alcohols and aldehydes
* Classification of Japanese OTC drugs > Agents for sanitation > 81 Disinfectants
* Risk category of Japanese OTC drugs > Drugs requiring guidance > Powerful drugs > Formalin
* Drugs listed in the Japanese Pharmacopoeia > Chemicals

[Comment]
* Same as: C00067
* Therapeutic category: 2619 2730 7321
* Product: D00017<JP>
* Product (mixture): D04842<JP> D04846<JP>

[Cross-references]
* CAS: 50-00-0
* PubChem: 7847085
* ChEBI: 16842
* PDB-CCD: FOR[PDBj]
* LigandBox: D00017
* J-GLOBAL: J2.294B
